Pathway: phosphatidylcholine biosynthesis
Organism: Komagataella phaffii (strain GS115 / ATCC 20864) (Yeast) (Pichia pastoris)

Class: Phospholipid metabolism

Member: Phosphatidylethanolamine N-methyltransferase, gene CHO2 (PAS_chr1-4_0093), UniProt C4QXE9, EC 2.1.1.17
  a 1,2-diacyl-sn-glycero-3-phosphoethanolamine + S-adenosyl-L-methionine = a 1,2-diacyl-sn-glycero-3-phospho-N-methylethanolamine + S-adenosyl-L-homocysteine + H(+) [RHEA:11164]
  Location: Endoplasmic reticulum membrane; Multi-pass membrane protein
  Function: Catalyzes the first step of the methylation pathway of phosphatidylcholine biosynthesis, the SAM-dependent methylation of phosphatidylethanolamine (PE) to phosphatidylmonomethylethanolamine (PMME).
  Evidence for the pathway: by sequence model
